MNXR131940: angiotensin-converting enzyme 2

Reaction: dynorphin A-(1-13) + H2O = L-lysine + Tyr-Gly-Gly-Phe-Leu-Arg-Arg-Ile-Arg-Pro-Lys-Leu
Not balanced or not checked.
EC numbers: 3.4.17.23 (angiotensin-converting enzyme 2)

The same reaction in each source database:
- SABIO-RK 13317: H2O + Dynorphin A (1-13) = L-Lysine + Tyr-Gly-Gly-Phe-Leu-Arg-Arg-Ile-Arg-Pro-Lys-Leu
